Mitochondrial pyruvate carrier complex, testis variant
Type: complex
Organism: Homo sapiens
Identifier: SIGNOR-C645
Members: MPC1L, MPC2

Curated causal relations that act on it:
MPC1L (Mitochondrial pyruvate carrier 1-like protein) is a component of Mitochondrial pyruvate carrier complex, testis variant (complex).
  Evidence (PMID 35278701; Homo sapiens): We determined that the functional unit of human MPC is a hetero-dimer. In this study, we established in vitro systems relying on recombinant, heterologously expressed human MPC proteins to investigate the key features of inhibitor binding. First, we showed that the human MPC is a hetero-dimeric complex mediating pyruvate transport in proteoliposomes.

MPC2 (Mitochondrial pyruvate carrier 2) is a component of Mitochondrial pyruvate carrier complex, testis variant (complex).
  Evidence (PMID 35278701; Homo sapiens): We determined that the functional unit of human MPC is a hetero-dimer. In this study, we established in vitro systems relying on recombinant, heterologously expressed human MPC proteins to investigate the key features of inhibitor binding. First, we showed that the human MPC is a hetero-dimeric complex mediating pyruvate transport in proteoliposomes.